RN7SL181P (Homo sapiens): relations recorded in Comparative Toxicogenomics Database

RN7SL181P is affected by bisphenol A [PMID 33670352].